Curated chemical-gene interactions, Comparative Toxicogenomics Database
Organism: Canis lupus familiaris

Interactions in context:
- DHRS4 protein results in increased reduction of the compound (PMID 17827741)

Compound: 9-cis-retinal (MeSH C031390)
